Pathway: phospholipid metabolism
Organism: Rubrobacter xylanophilus (strain DSM 9941 / JCM 11954 / NBRC 16129 / PRD-1)

Class: Lipid metabolism

Member: Phosphate acyltransferase, gene plsX (Rxyl_1377), UniProt Q1AW88, EC 2.3.1.274
  a fatty acyl-[ACP] + phosphate = an acyl phosphate + holo-[ACP] [RHEA:42292]
  Location: Cytoplasm
  Function: Catalyzes the reversible formation of acyl-phosphate (acyl-PO(4)) from acyl-[acyl-carrier-protein] (acyl-ACP). This enzyme utilizes acyl-ACP as fatty acyl donor, but not acyl-CoA.
  Evidence for the pathway: by sequence model
Member: Glycerol-3-phosphate acyltransferase, gene plsY (Rxyl_2113), UniProt Q1AU71, EC 2.3.1.275
  an acyl phosphate + sn-glycerol 3-phosphate = a 1-acyl-sn-glycero-3-phosphate + phosphate [RHEA:34075]
  Location: Cell membrane; Multi-pass membrane protein
  Evidence for the pathway: by sequence model
